Organism: Saccharomyces cerevisiae S288C
EC: 3.1.3.-

## Reactions catalysed
2,3-Diphosphoglyceric acid + Water <=> 3-Phosphoglyceric acid + Phosphate

## Function
Metal-independent phosphatase active against a broad range of phosphorylated substrates including nucleoside tri- and diphosphates, phosphorylated organic acids, and amino acids. Shows no activity against phytic acid, phosphorylated carbohydrates, and nucleoside monophosphates.

Enzyme or complex: Phosphoglycerate mutase 1 (Broad-specificity phosphatase YOR283W, YOR283W, UniProt Q12040)